Organism: Mycobacterium sp. (strain JLS)

Sub-pathway: L-tryptophan from chorismate
Step 2 of 5: Anthranilate phosphoribosyltransferase, gene trpD (Mjls_3301), UniProt A3Q1Q2, EC 2.4.2.18
  N-(5-phospho-beta-D-ribosyl)anthranilate + diphosphate = 5-phospho-alpha-D-ribose 1-diphosphate + anthranilate [RHEA:11768]
  Cofactors: Mg(2+)
  Function: Catalyzes the transfer of the phosphoribosyl group of 5-phosphorylribose-1-pyrophosphate (PRPP) to anthranilate to yield N-(5'-phosphoribosyl)-anthranilate (PRA).
  Evidence for the pathway: by sequence model
Step 3 of 5: Phosphoribosyl isomerase A, gene priA (Mjls_3075), UniProt A3Q127, EC 5.3.1.16, 5.3.1.24
  1-(5-phospho-beta-D-ribosyl)-5-[(5-phospho-beta-D-ribosylamino)methylideneamino]imidazole-4-carboxamide = 5-[(5-phospho-1-deoxy-D-ribulos-1-ylimino)methylamino]-1-(5-phospho-beta-D-ribosyl)imidazole-4-carboxamide [RHEA:15469]
  N-(5-phospho-beta-D-ribosyl)anthranilate = 1-(2-carboxyphenylamino)-1-deoxy-D-ribulose 5-phosphate [RHEA:21540]
  Location: Cytoplasm
  Function: Involved in both the histidine and tryptophan biosynthetic pathways.
  Evidence for the pathway: by sequence model
Step 4 of 5: Indole-3-glycerol phosphate synthase, gene trpC (Mjls_3067), UniProt A3Q119, EC 4.1.1.48
  1-(2-carboxyphenylamino)-1-deoxy-D-ribulose 5-phosphate + H(+) = (1S,2R)-1-C-(indol-3-yl)glycerol 3-phosphate + CO2 + H2O [RHEA:23476]
  Evidence for the pathway: by sequence model

Pathway: L-tryptophan biosynthesis (amino-acid biosynthesis) in Mycobacterium sp. (strain JLS).
